MNXR201848: reaction in the MetaNetX namespace

Reaction: S-adenosyl-L-homocysteine + H(+) + kaempferol 7-methyl ether = S-adenosyl-L-methionine + kaempferol
Mass and charge balanced.
Compounds:
- S-adenosyl-L-homocysteine (MNXM1102167; chebi:57856), C14H20N6O5S, charge 0, SMILES NC1=NC=NC2=C1N=CN2[C@@H]1O[C@H](CSCC[C@H]([NH3+])C(=O)[O-])[C@@H](O)[C@H]1O
- H(+) (MNXM1; mnx:PROTON), H, charge 1, SMILES [H+]
- kaempferol 7-methyl ether (MNXM80794; chebi:192707), C16H11O6, charge -1, SMILES COC1=CC2=C(C(=O)C([O-])=C(C3=CC=C(O)C=C3)O2)C(O)=C1
- S-adenosyl-L-methionine (MNXM1363767; chebi:59789), C15H23N6O5S, charge 1, SMILES C[S+](CC[C@H]([NH3+])C(=O)[O-])C[C@H]1O[C@@H](N2C=NC3=C2N=CN=C3N)[C@H](O)[C@@H]1O
- kaempferol (MNXM1672; chebi:58573), C15H9O6, charge -1, SMILES O=C1C([O-])=C(C2=CC=C(O)C=C2)OC2=C1C(O)=CC(O)=C2

The same reaction in each source database:
- Rhea 73119: kaempferol + S-adenosyl-L-methionine = kaempferol 7-methyl ether + S-adenosyl-L-homocysteine + H(+)
